PSMC1P9 (Homo sapiens): relations recorded in Comparative Toxicogenomics Database

PSMC1P9 is affected by tunicamycin [PMID 29453283].